MNXR185640: reaction in the MetaNetX namespace

Reaction: an [RNA]-3'-uridine-2',3'-cyclophosphate (MNXM1100996) + 5Prime-OH-Terminated-RNAs (MNXM729272) = RNA-Containing-Uridine (MNXM1101104)
Not balanced or not checked.
Compounds:
- an [RNA]-3'-uridine-2',3'-cyclophosphate (MNXM1100996; metacycM:RNA-3-Uridine-23-Cyclophosphate), C9H9N2O11P2*, charge -2, SMILES [*]OP(=O)([O-])OC[C@H]1O[C@@H](N2C=CC(=O)NC2=O)[C@@H]2OP(=O)([O-])O[C@@H]21
- 5Prime-OH-Terminated-RNAs (MNXM729272; seedM:cpd22175), C5H8O7P*2, charge -1, SMILES [*]OP(=O)([O-])O[C@H]1[C@@H](O)[C@H]([*])O[C@@H]1CO
- RNA-Containing-Uridine (MNXM1101104; seedM:cpd36867), C14H17N2O18P3*3, charge -3, SMILES [*]OP(=O)([O-])OC[C@H]1O[C@@H](N2C=CC(=O)NC2=O)[C@H](O)[C@@H]1OP(=O)([O-])OC[C@H]1O[C@@H]([*])[C@H](O)[C@@H]1OP(=O)([O-])O[*]

The same reaction in each source database:
- ModelSEED rxn44282: RNA-Containing-Uridine = 5Prime-OH-Terminated-RNAs + RNA-3-Uridine-23-Cyclophosphate
